Pathway: phospholipid metabolism
Organism: Coxiella burnetii (strain CbuG_Q212) (Coxiella burnetii (strain Q212))

Class: Lipid metabolism

Member: Phosphate acyltransferase, gene plsX (CbuG_1521), UniProt B6J1I7, EC 2.3.1.274
  a fatty acyl-[ACP] + phosphate = an acyl phosphate + holo-[ACP] [RHEA:42292]
  Location: Cytoplasm
  Evidence for the pathway: by sequence model
Member: Glycerol-3-phosphate acyltransferase, gene plsY (CbuG_0771), UniProt B6IZN9, EC 2.3.1.275
  an acyl phosphate + sn-glycerol 3-phosphate = a 1-acyl-sn-glycero-3-phosphate + phosphate [RHEA:34075]
  Location: Cell inner membrane; Multi-pass membrane protein
  Function: Catalyzes the transfer of an acyl group from acyl-phosphate (acyl-PO(4)) to glycerol-3-phosphate (G3P) to form lysophosphatidic acid (LPA). This enzyme utilizes acyl-phosphate as fatty acyl donor, but not acyl-CoA or acyl-ACP.
  Evidence for the pathway: by sequence model
